Class: G protein-coupled receptor

Ligands:
- Endogenous: FSH [CGA|FSHB] (agonist; human)
- [125I]FSH (human) (agonist, full agonist; human)
- FSH deglycosylated α/β (antagonist; pKd 10.0; human; PMID 8188681)

Rank order of potency: FSH (Human)
Rank order of potency: FSH (Mouse)
Rank order of potency: FSH (Rat)

Target: FSH receptor
Family: Glycoprotein hormone receptors
Genes: human FSHR; mouse Fshr; rat Fshr